MNXR153569: ferrichrome Fe(III)-loading reaction (spontaneous)

Reaction: deferrichrome (MNXM1107427) + Fe(3+) (MNXM1370984) = 3 H(+) (MNXM1) + ferrichrome (MNXM733435)
Mass and charge balanced.

The same reaction in each source database:
- ModelSEED rxn08494 (ferrichrome Fe(III)-loading reaction (spontaneous); FECRMexs): Fe+3 + Ferrichrome minus Fe(III) = 5 H+ + Ferrichrome
